sclerostin
KEGG ortholog K16834
Symbol: SOST

[Pathways]
* Wnt signaling pathway (map04310)
* Parathyroid hormone synthesis, secretion and action (map04928)

[Diseases]
* Sclerosteosis (H00486)
* Hyperostosis corticalis generalisata (H01774)
* Craniodiaphyseal dysplasia (H02609)

[Genes in model organisms]
* Homo sapiens (human): SOST
* Mus musculus (house mouse): Sost
* Rattus norvegicus (rat): Sost
* Danio rerio (zebrafish): sost

[References]
* Semenov M et al. SOST is a ligand for LRP5/LRP6 and a Wnt signaling inhibitor. J Biol Chem 280:26770-5 (2005) doi:10.1074/jbc.M504308200
* Kamiya N et al. BMP signaling negatively regulates bone mass through sclerostin by inhibiting the canonical Wnt pathway. Development 135:3801-11 (2008) doi:10.1242/dev.025825
* Balemans W et al. Increased bone density in sclerosteosis is due to the deficiency of a novel secreted protein (SOST). Hum Mol Genet 10:537-43 (2001) doi:10.1093/hmg/10.5.537
